Relations of Homo sapiens SCLT1 in Comparative Toxicogenomics Database, through Pathway Commons
This database curates links between chemicals and genes. Its gene-to-gene pairs are inferred by rule, often only because both genes are linked to the same chemical, so the cited papers may not show a direct effect.

SCLT1 has its expression controlled by NOG [PMID 27188386].
SCLT1 is affected by 2,3,7,8-tetrachlorodibenzodioxine [PMID 17101203, 21215274]; FR900359 [PMID 37730182]; Resveratrol [PMID 23557933]; Vincristine [PMID 23649840]; aristolochic acid A [PMID 33212167]; belinostat [PMID 27188386]; benzo[a]pyrene [PMID 20106945, 21632981, 22316170, 26238291]; bisphenol A [PMID 21932408, 25181051, 29275510, 31601247, 34947998]; bisphenol F [PMID 31601247]; calcitriol [PMID 21592394]; cisplatin [PMID 27392435]; copper(II) sulfate [PMID 19549813]; deoxynivalenol [PMID 31863870, 35307453]; dicrotophos [PMID 28302478]; dorsomorphin [PMID 27188386]; ethyl methanesulfonate [PMID 23649840]; formaldehyde [PMID 23649840]; fulvestrant [PMID 31601247]; methyl methanesulfonate [PMID 23649840]; methylmercury chloride [PMID 28001369]; nitrogen oxide [PMID 34941772]; paracetamol [PMID 22230336, 33387578]; quercetin [PMID 21632981]; testosterone [PMID 21592394]; trichostatin A [PMID 24935251, 26272509].
SCLT1 is affected by valproic acid [PMID 24935251, 26272509, 27188386]; vorinostat [PMID 27188386].